Pathway: tetrahydrofolate interconversion
Organism: Paracoccus denitrificans (strain Pd 1222)

Class: One-carbon metabolism

Member: Formate--tetrahydrofolate ligase, gene fhs1 (Pden_1317), UniProt A1B1M8, EC 6.3.4.3
  (6S)-5,6,7,8-tetrahydrofolate + formate + ATP = (6R)-10-formyltetrahydrofolate + ADP + phosphate [RHEA:20221]
  Evidence for the pathway: by sequence model
Member: Bifunctional protein FolD 1, gene folD1 (Pden_2614), UniProt A1B5A7, EC 1.5.1.5, 3.5.4.9
  (6R)-5,10-methylene-5,6,7,8-tetrahydrofolate + NADP(+) = (6R)-5,10-methenyltetrahydrofolate + NADPH [RHEA:22812]
  (6R)-5,10-methenyltetrahydrofolate + H2O = (6R)-10-formyltetrahydrofolate + H(+) [RHEA:23700]
  Evidence for the pathway: by sequence model
Member: Bifunctional protein FolD 2, gene folD2 (Pden_4905), UniProt A1BBS1, EC 1.5.1.5, 3.5.4.9
  (6R)-5,10-methylene-5,6,7,8-tetrahydrofolate + NADP(+) = (6R)-5,10-methenyltetrahydrofolate + NADPH [RHEA:22812]
  (6R)-5,10-methenyltetrahydrofolate + H2O = (6R)-10-formyltetrahydrofolate + H(+) [RHEA:23700]
  Evidence for the pathway: by sequence model
Member: Serine hydroxymethyltransferase, gene glyA (Pden_0920), UniProt A1B0I7, EC 2.1.2.1
  (6R)-5,10-methylene-5,6,7,8-tetrahydrofolate + glycine + H2O = (6S)-5,6,7,8-tetrahydrofolate + L-serine [RHEA:15481]
  Cofactors: pyridoxal 5'-phosphate
  Location: Cytoplasm
  Function: Catalyzes the reversible interconversion of serine and glycine with tetrahydrofolate (THF) serving as the one-carbon carrier. This reaction serves as the major source of one-carbon groups required for the biosynthesis of purines, thymidylate, methionine, and other important biomolecules. Also exhibits THF-independent aldolase activity toward beta-hydroxyamino acids, producing glycine and aldehydes, via a retro-aldol mechanism.
  Evidence for the pathway: by sequence model
